# Carvedilol Action Pathway (SMP0124522)

Organism: Homo sapiens
Category: Metabolite Pathway / Drug Action

## Proteins
Tropomyosin alpha-1 chain (TPM1, P09493); Tropomyosin beta chain (TPM2, P07951); Beta-1 adrenergic receptor (ADRB1, P08588); Ryanodine receptor 2 (RYR2, Q92736); cAMP-dependent protein kinase type I-alpha regulatory subunit (PRKAR1A, P10644); Sodium/calcium exchanger 1 (SLC8A1, P32418); Sarcoplasmic/endoplasmic reticulum calcium ATPase 2 (ATP2A2, P16615); cAMP-dependent protein kinase catalytic subunit alpha (PRKACA, P17612)

## Compounds and other labels in the diagram
Activation; Adenosine diphosphate; Adenosine triphosphate; Calcium; Carvedilol; Epinephrine; Phosphate; Propranolol; Sodium; Troponin; Water

## Description
Carvedilol is a cardio non-selective beta blocker. It can be administered orally, where it passes through hepatic portal circulation, and enters the bloodstream and travels to act on cardiomyocytes. Carvedilol is a racemic mixture where the S(-) enantiomer is a beta adrenoceptor blocker and the R(+) enantiomer is both a beta and alpha-1 adrenoceptor blocker. In bronchial and vascular smooth muscle, carvedilol can compete with epinephrine for beta-2 adrenergic receptors. By competing with catecholamines for adrenergic receptors, it inhibits sympathetic stimulation of the heart. The reduction of neurotransmitters binding to beta receptor proteins in the heart inhibits adenylate cyclase type 1. Because adenylate cyclase type 1 typically activates cAMP synthesis, which in turn activates PKA production, which then activates SRC and nitric oxide synthase, its inhibition causes the inhibition of cAMP, PKA, SRC and nitric oxide synthase signaling. Following this chain of reactions, we see that the inhibition of nitric oxide synthase reduces nitric oxide production outside the cell which results in vasoconstriction. On a different end of this reaction chain, the inhibition of SRC in essence causes the activation of Caspase 3 and Caspase 9. This Caspase cascade leads to cell apoptosis. The net result of all these reactions is a decreased sympathetic effect on cardiac cells, causing the heart rate to slow and arterial blood pressure to lower; thus, carvedilol administration and binding reduces resting heart rate, cardiac output, afterload, blood pressure and orthostatic hypotension. By prolonging diastolic time, it can prevent re-infarction. One potentially less than desirable effect of non-selective beta blockers like carvedilol is the bronchoconstrictive effect exerted by antagonizing beta-2 adrenergic receptors in the lungs. Clinically, it is used to increase atrioventricular block to treat supraventricular dysrhythmias. Carvedilol also reduce sympathetic activity and is used to treat hypertension, angina, migraine headaches, and hypertrophic subaortic stenosis.

## References
PMID 29540327, PMID 30372514, PMID 29126136, PMID 10441323, PMID 10441324, PMID 2844796, PMID 1374913, PMID 11241183, PMID 14702039, PMID 15046072